TRYPTOPHAN_BIOSYNTHESIS
Arabidopsis thaliana, PlantGSEA

tryptophan biosynthesis

Collection: other

Genes (21):
- ASA1 (anthranilate synthase alpha subunit 1)
- ASA2 (anthranilate synthase 2)
- ASB1 (anthranilate synthase beta subunit 1)
- AT1G24807 (Glutamine amidotransferase type 1 family protein)
- AT1G24909 (Glutamine amidotransferase type 1 family protein)
- AT1G25083 (Glutamine amidotransferase type 1 family protein)
- AT1G25155 (Glutamine amidotransferase type 1 family protein)
- AT2G04400 (Aldolase-type TIM barrel family protein)
- AT3G55870 (ADC synthase superfamily protein)
- AT4G02610 (Aldolase-type TIM barrel family protein)
- AT5G28237 (Pyridoxal-5'-phosphate-dependent enzyme family protein)
- AT5G48220 (Aldolase-type TIM barrel family protein)
- AT5G57890 (Glutamine amidotransferase type 1 family protein)
- emb1997 (para-aminobenzoate (PABA) synthase family protein)
- PAI1 (phosphoribosylanthranilate isomerase 1)
- PAI2 (phosphoribosylanthranilate isomerase 2)
- PAI3 (phosphoribosylanthranilate isomerase 3)
- TRP1
- TSA1 (TSK-associating protein 1)
- TSB1 (tryptophan synthase beta-subunit 1)
- TSB2 (tryptophan synthase beta-subunit 2)
